MNXR160943: Phospholipase A2 (18:0/18:0) (phosphatidylcholine)

Reaction: 1-18:0-2-lysophosphatidylcholine + octadecanoate = Phosphatidylcholine(18:0/18:0) + H2O
Not balanced or not checked.
Compounds:
- 1-18:0-2-lysophosphatidylcholine (MNXM1091651; biggM:1agpc180)
- octadecanoate (MNXM236; chebi:25629), C18H35O2, charge -1, SMILES CCCCCCCCCCCCCCCCCC(=O)[O-]
- Phosphatidylcholine(18:0/18:0) (MNXM1093747; biggM:pc180)
- H2O (WATER; mnx:WATER), H2O, charge 0, SMILES [H]O[H]

The same reaction in each source database:
- BiGG PLA2PC_STC_STC_c (Phospholipase A2 (18:0/18:0) (phosphatidylcholine)): H+ + Octadecanoate (n-C18:0) + 1-18:0-2-lysophosphatidylcholine = H2O H2O + Phosphatidylcholine(18:0/18:0)
